Organism: Bos taurus
Type: enzyme
General function: Involved in calcium ion binding
Specific function: Required for sound encoding at inner hair cells (IHCs) synapses, likely via inhibition of the inactivation of voltage-gated calcium channel of type 1.3 (Cav1.3) in the IHCs. Required for the normal transfer of light signals through the retina.

Associated metabolites:
Calcium

Protein: Calcium-binding protein 2 (gene CABP2, UniProt Q9N1Q9, BMDBP02811)